BRAF and KRAS mutations in metastatic colorectal cancer: future perspectives for personalized therapy
BRAF and KRAS mutations in metastatic colorectal cancer: future perspectives for personalized therapy. Zi-Nan Li, et al. Gastroenterol Rep (Oxf). 2020 Jun;8(3):192-205. PMC7333923, F2

The downstream signaling pathway of the EGFR mainly. EGF selectively binds to EGFR and triggers the receptor to form a dimer that activates RAS. RAS transmits signals from activated transmembrane receptor EGFR to effectors in the MAPK- andPI3K/AKT-signaling pathway in the cytoplasm. Active GTP-bound RAS triggers RAF to engage in signal transmission. Activated RAF changes the phosphorylation status and activates MEK1 and MEK2. MEK are capable of phosphorylating and activating the MAPK extracellular signal ERK1 and ERK2, and regulate cell survival and proliferation. The other effector pathway is the PI3K/AKT pathway. RAS can interact directly with the catalytic subunit of PI3Ks and activate it; activated PI3Ks trigger AKT participate in signal transmission.

Text mining of the figure suggests these Mus musculus genes: Egf, Egfr, ras
